One subsystem of iECIAI39_1322, a genome-scale metabolic model of Escherichia coli IAI39: 384 reactions.

Boundary reactions, extracellular space, leaves the system: (R)-Propane-1,2-diol; (S)-Propane-1,2-diol; 1,4-alpha-D-glucan; 1,5-Diaminopentane; 2',3'-Cyclic AMP; Acetate; 2',3'-Cyclic CMP; Acetoacetate; Acetaldehyde; 2',3'-Cyclic GMP; N-Acetyl-D-galactosamine; 2',3'-Cyclic UMP; 2,3-diaminopropionate; Meso-2,6-Diaminoheptanedioate; 2-Dehydro-3-deoxy-D-gluconate; N-Acetyl-D-galactosamine 1-phosphate; DUMP; N-Acetyl-D-glucosamine; N-Acetyl-D-glucosamine 1-phosphate; Deoxyuridine; N-Acetyl-D-mannosamine; 3,4-Dihydroxyphenylacetaldehyde; N-Acetylmuramate; N-Acetylneuraminate; (enterobacterial common antigen)x4 core oligosaccharide lipid A; Phosphoethanolamine KDO(2)-lipid (A); Enterochelin; Ethanolamine; Ethanesulfonate; Ethanol; D-Fructose 6-phosphate; Formaldehyde; 4-Amino-4-deoxy-L-arabinose modified core oligosaccharide lipid A; O-Acetyl-L-serine; Adenine; Adenosine; Adenosylcobalamin; Silver; Agmatine; 2-Oxoglutarate; Beta-Alanine; D-Alanine; L-Alanine; D-Alanyl-D-alanine; Fe(III)dicitrate; Ferric 2,3-dihydroxybenzoylserine; Fe(III)hydroxamate; Fe(III)hydoxamate, unloaded; Ferrichrome; Ferrichrome minus Fe(III); D-Allose; Allantoin; Fe-enterobactin; 3 AMP; Generic ferrioxamine-Fe-III; Ferroxamine minus Fe(3); AMP; N-Acetyl-D-glucosamine(anhydrous)N-Acetylmuramic acid; Formate; L-Arabinose; Arbutin; Aerobactin minus Fe3; Aerobactin; D-Fructose; Fructoselysine; D-Fructuronate; L-Fucose; Fumarate; L-Arginine; Fusidic acid; 3 CMP; D-Glucose 1-phosphate; Sn-Glycero-3-phosphocholine; L-Ascorbate; L-Asparagine; Arsenite; Sn-Glycero-3-phosphoethanolamine; L-Aspartate; Guanosine 3 phosphate; Biotin; Butyrate (n-C4:0); Glycerophosphoglycerol; Sn-Glycero-3-phospho-1-inositol; Glycerophosphoserine; D-Glucose 6-phosphate; Butanesulfonate; D-Galactose; 3-hydroxycinnamic acid; Beta D-Galactose; Alpha-D-Galactose 1-phosphate; Cobinamide; Cadmium; Cys Gly; D-Galactarate; D-Galactonate; 3-Hydroxypropanoate; L-Galactonate; Galactitol; D-Galacturonate; D-Glucosamine; D-Glucosamine 6-phosphate; Gamma-butyrobetaine; Choline; N,N'-diacetylchitobiose; Citrate; Chloramphenicol; CMP; GDP; D-Gluconate; Core oligosaccharide lipid A; Core oligosaccharide lipid A diphosphate; D-Glucarate; 3-(3-hydroxy-phenyl)propionate; D-Glucuronate; D-Glucuronate 1-phosphate; L-Glutamine; Coprogen; Coprogen unloaded (no Fe(III)); L-Carnitine; L-Glutamate; Glycine; D-Carnitine; Cytosine; 3 UMP; Cu+; Hydrogen cyanide; D-Glyceraldehyde; Glycine betaine; Glycerol; Cyanate; D-Cysteine; L-Cysteine; Cytidine; (R)-Glycerate; Glycerol 2-phosphate; Glycerol 3-phosphate; Glycolate; GMP; Deoxyadenosine; DAMP; 4-Aminobutanoate; Decanoate (n-C10:0); DCMP; Guanosine; Oxidized glutathione; Reduced glutathione; GTP; Deoxycytidine; Dodecanoate (n-C12:0); Guanine.
Boundary reactions, extracellular space, leaves the system: 4-Hydroxyphenylacetaldehyde; DGMP; Deoxyguanosine; Hydrogen; 5-Dehydro-D-gluconate; Hydrogen peroxide; Dihydroxyacetone; DIMP C10H12N4O7P; Deoxyinosine; Dimethyl sulfide; Hydrogen sulfide; 5-Methylthio-D-ribose; Hepta-acylated core oligosaccharide lipid A (E. coli); Hepta-acylated KDO(2)-lipid (A); Hexadecanoate (n-C16:0); Dimethyl sulfoxide; Dopamine; Doxorubicin; DTMP; Hexadecenoate (n-C16:1); Mercury charged 2; L-Histidine; L-Homoserine; Hexanoate (n-C6:0); Hypoxanthine; L-alanine-D-glutamate; L-Idonate; L-Isoleucine; Alpha-D-Ribose 5-phosphate; Rifampin; IMP; Indole; L-alanine-D-glutamate-meso-2,6-diaminoheptanedioate; Myo-Inositol; Inosine; D-Ribose; L-Rhamnose; D-Sorbitol; Isethionic acid; L-alanine-D-glutamate-meso-2,6-diaminoheptanedioate-D-alanine; KDO(2)-lipid IV(A); D-Lactate; D-Serine; L-Serine; L-alanine-L-glutamate; Shikimate; L-Lactate; Lactose; L-Leucine; KDO(2)-lipid (A); Cold adapted KDO(2)-lipid (A); Lipoate; L-Lysine; Sulfur dioxide; Sulfite; Spermidine; Succinate; L-Lyxose; D-Malate; L-Malate; Maltose; Maltohexaose; Maltopentaose; Maltotriose; Sucrose; Sulfoacetate; D-tartrate; L-tartrate; Taurine; Thiocyanate; Maltotetraose; D-Mannose; D-Mannose 6-phosphate; 2(alpha-D-Mannosyl)-D-glycerate; L-Threonine; L-Threonine O-3-phosphate; Thymine; Thymidine; Trimethylamine; Melibiose; Methanol; D-Methionine; Trimethylamine N-oxide; L-Methionine; L-methionine-R-sulfoxide; L-Methionine Sulfoxide; Minocycline; Trehalose; L-Tryptophan; Thiosulfate; Tetradecanoate (n-C14:0); Tetradecenoate (n-C14:1); Myo-Inositol hexakisphosphate; S-Methyl-L-methionine; Tetracycline; D-Mannitol; Methanesulfonate; Nitrous oxide; Tyramine; L-Tyrosine; Phosphotyrosine; UDP-N-acetyl-D-glucosamine; UDP-N-acetyl-D-galactosamine; UDPglucose; UDPgalactose; Nicotinate; NMN; Nitric oxide; UDP-D-glucuronate; UMP; Nitrite; Uracil; Urea; Uridine; Nitrate; Novobiocin; (O16 antigen)x4 core oligosaccharide lipid A; Superoxide anion; Octadecanoate (n-C18:0); L-Valine; Xanthine; Xanthosine 5'-phosphate; Xanthosine; Octadecenoate (n-C18:1); Octanoate (n-C8:0); Ornithine; D-Xylose; Orotate; Phenylacetaldehyde; Phenethylamine; L-Xylulose; L-Phenylalanine; Protoheme; (R)-Pantothenate; Propionate (n-C3:0); Propanal; Phenylpropanoate; Phosphonate; L-Proline; L-Prolinylglycine; Psicoselysine; O-Phospho-L-serine; Putrescine; Pyridoxamine; Pyridoxal; Pyridoxine; Pyruvate; Quinate; Formamide; Membrane LPS mixture.
Boundary reactions, extracellular space, leaves the system: Salmochelin-SX; 2-Aminoethylphosphonate; Ribitol; Benzoate; 4-Hydroxyphenylacetate; 4-Aminobenzoate; Cis-Aconitate; Isocitrate; Ferrioxamine-B; Tricarballylate; Trithionate; 4-Hydroxy-L-threonine; Ferrioxamine-E-fe; O-antigen-x20-core-oligosaccharide-lipid-A; Residual-atoms-of-reaction-DMBZIDSYN; Ferrioxamine-E; Phosphoenolpyruvate; Salmochelin-S2; 2-3-dihydroxybenzoylserine trimer; Tetrathionate; N Ribosylnicotinamide; Aminoimidazole-riboside; 1-deoxy-D-xylulose; Salmochelin-S4; D-Tagatose; Oxaloacetate; 3-Phospho-D-glycerate; Salmochelin-S2-Fe-III; L Cystine; 2-3-dihydroxybenzoylserine trimer-Fe-III; Undecaprenyl diphosphate galactose-rhamnose-mannose-abequose; Deoxyribose; Ferrioxamine-B-fe; Salmochelin-S4-Fe-III; D-Glycerate 2-phosphate; Ferrioxamine-G-fe; Undecaprenyl diphosphate galactose-rhamnose-mannose-abequose-acetyl; L-gulonate; Ferrioxamine-G; D-Arabitol; Iron; KO-KDO-LIPID A; Diacetyl C4H6O2; 3 Hydroxyphenylacetic acid; Cellobiose; O6 antigen x4 core oligosaccharide lipid A; R R 2 3 Butanediol C4H10O2; 1,3-Propanediol; D Arabinose; 3 Nitrotyramine; 6 Aminopenicillanic acid; 4 Hydroxyphenylacetic acid; Penicillin G; Phenylacetic acid; Salicin; D Galactosamine; Raffinose.
Boundary reactions, extracellular space, both ways: Fe2+; Iron (Fe3+); Calcium; Cob(I)alamin; Chloride; CO2; Co2+; D-Glucose; Copper; H+; H2O; Potassium; Selenate; Selenite; Sulfate; Thiamin; Magnesium; Manganese; Molybdate; Tungstate; Sodium; Ammonium; Nickel; O2; Zinc; Phosphate.
Boundary reactions, extracellular space, closed by default: Chitobiose.

Subsystem: Extracellular exchange